Pathway figure: Pathway diagram of axon regeneration regulatory network
Paper: Establishment of axon regeneration regulatory network and the role of low intensity pulsed ultrasound in the network. Chunyang Liu, et al. Saudi J Biol Sci. 2019 Dec;26(8):1922-1926. PMC6923491, F1
Possible Homo sapiens genes, matched automatically to the figure's text: NGF, BDNF, GAB1, FRS2, CRK, GRB2, RHOA, OCA2, GSK3B
